Pathway figure: The Rap1 pathway in Dictyostelium regulating adhesion and cell morphology
Paper: A Receptor-associated Protein/Phosphatidylinositol 3-Kinase Pathway Controls Pseudopod Formation. Arjan Kortholt, et al. Mol Biol Cell. 2010 Mar 15;21(6):936-945. PMC2836974, F6

Caption: Model of the Rap1 pathway in Dictyostelium regulating adhesion and cell morphology. Dictyostelium Rap1 switches between an active GTP–bound and inactive GDP–bound state. GbpD is one of the GEFs that catalyze the exchange of GDP for GTP, thereby activating the Rap1 protein. Phg2, a serine/threonine kinase, is necessary for Rap1-regulated adhesion. PI3K directly interacts with active Rap1, thereby regulating PIP3 formation and subsequently adhesion and basal cell morphology. Binding of cAMP to the cAR1 receptor results in the rapid activation of GEFs and subsequently Ras at the leading edge. RasG activation is essential for regulating PIP3 signaling and subsequently essential for amplifying the initial signal, establishing cell polarity and actin polymerization at the leading edge. Rap1 activation in response to cAMP occurs downstream of RasG. Rap1 may regulate leading edge formation through two mechanisms: it amplifies and stabilizes the initial PIP3 gradient, and it activates Phg2, which directly or indirectly phosphorylates MHCKa that controls leading edge myosin II disassembly thereby facilitating actin-mediated leading edge protrusions.
